MNXR136790: vanillylamine:succinate-semialdehyde aminotransferase

Reaction: vanillylamine = vanillin
Not balanced or not checked.
Compounds:
- vanillylamine (MNXM6475; chebi:149596), C8H12NO2, charge 1, SMILES COC1=C(O)C=CC(C[NH3+])=C1
- vanillin (MNXM754; chebi:18346), C8H8O3, charge 0, SMILES COC1=CC(C=O)=CC=C1O

The same reaction in each source database:
- ModelSEED rxn12107 (vanillylamine:succinate-semialdehyde aminotransferase; R08461): Vanillin = Vanillylamine
